Reaction: H2O + D-Xylonolactone <-> D-Xylonate (SABIO-RK)

Halobacterium volcanii: xylono-1,4-lactonase (EC 3.1.1.68), xacC (D4GP31). Source: Characterization of a pentonolactonase involved in D-xylose and L-arabinose catabolism in the haloarchaeon Haloferax volcanii (PMID 28854683).
  D-Xylonolactone + H2O => D-Xylonate; cofactor Mg2+; rate law Michaelis-Menten; recombinant; 42 °C; Vmax 0.007283 ± 0.001017 katal g^-1, kcat/Km(D-Xylonolactone) 2.096e+04 M^-1 s^-1, concentration(Mg2+) 0.05 M, Km(D-Xylonolactone) 0.0109 ± 0.0014 M, concentration(D-Xylonolactone) 0 to 0.03 M